EC 3.5.1.28: N-acetylmuramoyl-L-alanine amidase (BRENDA) (part 5 of 7)
Reaction: GlcNAc-MurNAc-L-Ala-D-isoglutaminyl-meso-diaminopimelyl-D-Ala-D-Ala + H2O = N-acetylglucosaminyl-N-acetylmuramic acid + L-Ala-D-isoglutaminyl-meso-diaminopimelyl-D-Ala-D-Ala

Variants (continued):
- Q316K (site-directed mutagenesis, mutation Q316K results in an AmiC with increased enzymatic activity on macromolecular peptidoglycan (PG) and on the synthetic PG derivative. The same Q316K mutation that increases AmiC activity also results in cell separation and PG fragment release defects. But amiCQ316K mutation has only intermediate effects on PG fragment release and causes a slight defect in cell separation. In addition, the mutation amiCQ316K causes increased activity on whole sacculi and lysis of Escherichia coli cells); Neisseria gonorrhoeae [Lenz 2016]
- W442A (mutant with reduced amidase activity); Homo sapiens [Wang 2003]
- Y447A (inactive mutant); Homo sapiens [Wang 2003]
- Y63F (16% of wild-type activity, residue is probably involved in substrate binding, kinetics); Citrobacter freundii [Genereux 2004]

Subunits:
- N-acetylmuramoyl-L-alanine amidase family proteins are known to exist in solution as a mix of monomeric and dimer forms; Rickettsia conorii [Patel 2020]
- domain analysis; Bacillus thuringiensis [Chen 2018]
- peptide mapping and immunospecificity analysis of enzyme proteins, overview; Homo sapiens [Zhang 2005]
- the enzyme LysSA97 structure reveals a putative cell wall binding domain (CBD) as well as two enzymatically active domains (EADs) containing cysteine, histidine-dependent amidohydrolases/peptidases (CHAP, PF05257) and N-acetylmuramoyl-L-alanine amidase (amidase-3, PF01520) domains. The putative CBD of LysSA97 shows a specific binding spectrum against staphylococcal cells comparable to SH3 domain (PF08460); Staphylococcus phage SA97 [Chang 2017]
- the enzyme contains a cysteine, histidine-dependent amidohydrolase/peptidase domain, i.e. CHAP domain; Streptococcus mitis [Llull 2006]
- x * 148000, multifunctional AtlE; Staphylococcus epidermidis [Heilmann 2003]
- x * 20847, wild-type AmpD, mass spectrometry; Citrobacter freundii [Genereux 2004]
- x * 24500, recombinant His-tagged enzyme, SDS-PAGE; Bacillus thuringiensis [Yang 2013]
- x * 25800, about, sequence calculation, x * 25000, SDS-PAGE; Paenibacillus phage phiIBB_P123 [Oliveira 2015]
- x * 26000, SDS-PAGE; Pseudomonas aeruginosa [Watt 1997]
- x * 27261, chimeric enzyme PlyGVE2CpCWB, sequence calculation, x * 27300, His-tagged chimeric enzyme PlyGVE2CpCWB, SDS-PAGE; Clostridium phage phiCP26F, Geobacillus virus E2 [Swift 2015]
- x * 27900-28000, recombinant His-tagged enzyme, SDS-PAGE; Bacillus thuringiensis [Chen 2018]
- x * 28000, SDS-PAGE; Streptococcus milleri [Beukes 2000]
- x * 30000, SDS-PAGE; Bacillus subtilis [Smith 1995]
- x * 31130, calculated from amino acid sequence; Bacillus cereus [Bourguet 2012]
- x * 32000 Da, SDS-PAGE; Escherichia coli [Pennartz 2009]
- x * 32000, processed enzyme, SDS-PAGE x * 35800, unprocessed enzyme, sequence calculation; Staphylococcus aureus [Kajimura 2005]
- x * 35000, SDS-PAGE; Bacillus cereus phage [Park 2012]
- x * 36000, SDS-PAGE; Pneumococcal bacteriophage HB-3 [Romero 1990]
- x * 36782, sequence calculation; Streptococcus mitis [Romero 2004]
- x * 36919, sequence calculation; Streptococcus mitis [Romero 2004]
- x * 37500, SDS-PAGE; Streptococcus pneumoniae [Diaz 1992]
- x * 58000, SDS-PAGE, forms aggregates of high molecular mass at low salinity; Lederbergia lentus [Aono 1996]
- x * 70000, SDS-PAGE; Homo sapiens [Hoijer 1997]
- x * 70000, deglycosylated 60000, SDS-PAGE; Homo sapiens [Hoijer 1996]
- dimer (1 * 57000 + 1 * 70000, SDS-PAGE); Homo sapiens [Vanderwinkel 1990]
- dimer (2 * 29500, about, mass spectrometry); Rickettsia conorii [Patel 2020]
- dimer (2 * 74000, SDS-PAGE); Homo sapiens [Vanderwinkel 1990]
- homodimer; Escherichia coli [Kerff 2010]
- homodimer (2 * 36600, catalytically active homodimer, dimer interface); Streptococcus pneumoniae [Fernandez-Tornero 2002]
- monomer (1 * 19396, sequence calculation); Achromobacter lyticus [Li 2000]
- monomer (1 * 40000, SDS-PAGE, 1 * 38969, sequence calculation); Clostridium perfringens [Tillman 2013]
- monomer (monomeric LytA retains less than 10% of activity compared with the active homodimeric enzyme); Streptococcus pneumoniae [Fernandez-Tornero 2002]

Molecular weight:
- the gene encodes a protein of 137 kDa which is exported and processed in the multiple autolysin bands seen; Staphylococcus aureus [Foster 1995]
- 110000 Da (gel filtration, fraction I); Bacillus subtilis [Niwano 1980]
- 120000 Da (gel filtration, (Sephadex)); Homo sapiens [Vanderwinkel 1990]
- 130000 Da (gel filtration, (Sephacryl)); Homo sapiens [Vanderwinkel 1990]
- 135000 Da (native gradient PAGE, gel filtration); Homo sapiens [De Pauw 1995]
- 148000 Da (x * 148000, multifunctional AtlE); Staphylococcus epidermidis [Heilmann 2003]
- 18000 Da (PAGE); Escherichia phage T7 [Kleppe 1977]
- 18500 Da (gel filtration, SDS-PAGE); Streptomyces globisporus [Kawata 1984]
- 19396 Da (1 * 19396, sequence calculation); Achromobacter lyticus [Li 2000]
- 20000 Da (SDS-PAGE); Priestia megaterium [Chan 1972]
- 20847 Da (x * 20847, wild-type AmpD, mass spectrometry); Citrobacter freundii [Genereux 2004]
- 21000 Da (gel filtration); Escherichia phage T7 [Kleppe 1977]
- 21000 Da (sucrose density gradient centrifugation); Priestia megaterium [Chan 1972]
- 220000 Da (gel filtration, fraction II); Bacillus subtilis [Niwano 1980]
- 24500 Da (x * 24500, recombinant His-tagged enzyme, SDS-PAGE); Bacillus thuringiensis [Yang 2013]
- 26000 Da (x * 26000, SDS-PAGE); Pseudomonas aeruginosa [Watt 1997]
- 28000 Da (x * 28000, SDS-PAGE); Streptococcus milleri [Beukes 2000]
- 30000 Da (x * 30000, SDS-PAGE); Bacillus subtilis [Smith 1995]
- 30000-40000 Da (gel filtration); Bacillus subtilis [Rogers 1984]
- 31130 Da (x * 31130, calculated from amino acid sequence); Bacillus cereus [Bourguet 2012]
- 32000 Da (x * 32000 Da, SDS-PAGE); Escherichia coli [Pennartz 2009]
- 32000 Da (x * 32000, processed enzyme, SDS-PAGE x * 35800, unprocessed enzyme, sequence calculation); Staphylococcus aureus [Kajimura 2005]
- 35000 Da (SDS-PAGE); Streptococcus pneumoniae [Okumura 2009]
- 35000 Da (SDS-PAGE, gel filtration); Streptococcus pneumoniae [Höltje 1976]
- 35000 Da (x * 35000, SDS-PAGE); Bacillus cereus phage [Park 2012]
- 35800 Da (x * 32000, processed enzyme, SDS-PAGE x * 35800, unprocessed enzyme, sequence calculation); Staphylococcus aureus [Kajimura 2005]
- 36000 Da (x * 36000, SDS-PAGE); Pneumococcal bacteriophage HB-3 [Romero 1990]
- 36600 Da (2 * 36600, catalytically active homodimer, dimer interface); Streptococcus pneumoniae [Fernandez-Tornero 2002]
- 36782 Da (x * 36782, sequence calculation); Streptococcus mitis [Romero 2004]
- 36919 Da (x * 36919, sequence calculation); Streptococcus mitis [Romero 2004]
- 37500 Da (x * 37500, SDS-PAGE); Streptococcus pneumoniae [Diaz 1992]
- 38969 Da (1 * 40000, SDS-PAGE, 1 * 38969, sequence calculation); Clostridium perfringens [Tillman 2013]
- 39000 Da (SDS-PAGE, gel filtration); Escherichia coli [Van Heijenoort 1975]
- 39000 Da (gel filtration, SDS-PAGE); Escherichia coli [Parquet 1983]
- 40000 Da (gel filtration); Clostridium perfringens [Tillman 2013]
- 41000 Da (SDS-PAGE, gel filtration); Escherichia coli [Vanderwinkel 1985]
- 47000 Da (sucrose density gradient centrifugation); Bacillus subtilis [Herbold 1975]
- 51000 Da (SDS-PAGE); Bacillus subtilis [Lindsay 1976, Herbold 1975]
- 57000 Da (1 * 57000 + 1 * 70000, SDS-PAGE); Homo sapiens [Vanderwinkel 1990]
- 58000 Da (SDS-PAGE); Lederbergia lentus [Aono 1996]
- 62000 Da (sucrose density gradient centrifugation); Bacillus subtilis [Lindsay 1976]
- 62920 Da (calculated from amino acid sequence); Vibrio anguillarum [Ahn 2006]
- 65000 Da (N-acetylmuramoyl-L-alanine amidase domain of the bifunctional autolysin AtlL); Staphylococcus lugdunensis [Bourgeois 2009]
- 70000 Da (1 * 57000 + 1 * 70000, SDS-PAGE); Homo sapiens [Vanderwinkel 1990]
- 70000 Da (x * 70000, SDS-PAGE); Homo sapiens [Hoijer 1997]
- 70000 Da (x * 70000, deglycosylated 60000, SDS-PAGE); Homo sapiens [Hoijer 1996]
- 74000 Da (2 * 74000, SDS-PAGE); Homo sapiens [Vanderwinkel 1990]
- 75000 Da (SDS-PAGE); Homo sapiens [Mollner 1984]
- 800000-1000000 Da (sucrose density gradient centrifugation, gel filtration); Staphylococcus aureus [Singer 1972]
- 82000 Da (gel filtration); Homo sapiens [Mollner 1984]

pH optimum:
- 4; Paenibacillus polymyxa [Kwahara 1997]
- 5.5; Streptomyces globisporus, Streptococcus mitis [Kawata 1984, Romero 2004]
- 6; Homo sapiens, Pneumococcal bacteriophage HB-3 [Mollner 1984, Romero 1990]
- 6 (assay at); Bacillus amyloliquefaciens [Zhang 2024]
- 6 (recombinant isolated catalytic domain of PlyGVE2CpCWB); Clostridium phage phiCP26F, Geobacillus virus E2 [Swift 2015]
- 6-7.5 (recombinant enzyme, assay at); Neisseria gonorrhoeae [Lenz 2016]
- 6.2 (assay at); Clostridium perfringens [Tillman 2013]
- 6.5; Streptococcus pneumoniae, Streptococcus mitis [Diaz 1992, Llull 2006]
- 6.5 (assay at); Pseudomonas aeruginosa, Mycobacterium tuberculosis [Scheurwater 2007, Prigozhin 2013]
- 6.8; Priestia megaterium [Chan 1972]
- 6.9; Streptococcus pneumoniae [Höltje 1976]
- 7 (assay at); Citrobacter freundii [Genereux 2004]
- 7 (recombinant enzyme); Staphylococcus phage SA97 [Chang 2017]
- 7-7.5; Escherichia phage T7 [Kleppe 1977]
- 7-8 (assay at); Drosophila melanogaster [Mellroth 2003]
- 7.2; Staphylococcus epidermidis [Luetzner 2009]
- 7.2 (assay at); Drosophila melanogaster, Rickettsia conorii [Mellroth 2006, Patel 2020]
- 7.3; Staphylococcus aureus [Singer 1972]
- 7.4; Staphylococcus aureus [Foster 1995]
- 7.4 (assay at); Caulobacter vibrioides [Dubey 2018]
- 7.5 (assay at); Neisseria gonorrhoeae [Young 2019]
- 7.5 (phosphate buffer); Bacillus subtilis [Rogers 1984]
- 8; Bacillus subtilis, Lysobacter sp. [Herbold 1975, Tsfasman 2007]
- 8 (assay at); Bacillus anthracis [Wu 2015]
- 8 (autolysis assay at); Neisseria gonorrhoeae [Garcia 2006]
- 8 (recombinant chimeric enzyme PlyGVE2CpCWB); Clostridium phage phiCP26F, Geobacillus virus E2 [Swift 2015]
- 8.3; Escherichia coli [Van Heijenoort 1975]
- 8.5; Achromobacter lyticus [Li 2000]
- 8.5-9.5; Bacillus subtilis [Smith 1995]
- 8.6 (tetraborate/boric acid buffer); Bacillus subtilis [Rogers 1984]
- 8.8; Bacillus subtilis [Lindsay 1976]
- 9; Mus musculus, Homo sapiens, Paenibacillus phage phiIBB_P123 [Valinger 1982, Oliveira 2015]
- 9.5; Bacillus cereus phage [Park 2012]
- 9.7-10; Lederbergia lentus [Aono 1996]

pH range:
- 2-10 (activity range, profile overview); Staphylococcus phage SA97 [Chang 2017]
- 4-10 (activity range, recombinant chimeric enzyme PlyGVE2CpCWB); Clostridium phage phiCP26F, Geobacillus virus E2 [Swift 2015]
- 4.5-9; Escherichia coli [Uehara 2007]
- 5-9 (over 70% of maximal activity); Paenibacillus phage phiIBB_P123 [Oliveira 2015]
- 5.7-9 (>80% activity); Staphylococcus epidermidis [Luetzner 2009]
- 7.5-10.5 (lytic activity significantly decreases at above pH 10.5 and below pH 7.5); Bacillus cereus phage [Park 2012]
- 7.6 (inactive below pH 7.6); Lederbergia lentus [Aono 1996]
- 8-9.8; Bacillus subtilis [Lindsay 1976]
- 9-11; Lederbergia lentus [Aono 1996]

Temperature optimum:
- 22 °C (assay at room temperature); Mycobacterium tuberculosis [Prigozhin 2013]
- 22 °C (autolysis assay at room temperature); Neisseria gonorrhoeae [Garcia 2006]
- 22-25 °C (assay at); Drosophila melanogaster [Mellroth 2006, Mellroth 2003]
- 22-37 °C (assay at); Clostridium phage phiCP26F [Swift 2015]
- 22-37 °C (assay at, chimeric enzyme PlyGVE2CpCWB); Geobacillus virus E2 [Swift 2015]
- 22-37 °C (recombinant enzyme, assay at); Neisseria gonorrhoeae [Lenz 2016]
- 25 °C (assay at); Pseudomonas aeruginosa [Scheurwater 2007]
- 25-37 °C (assay at); Bombyx mori [Yang 2017]
- 29 °C (intracellular protein); Lysobacter sp. [Tsfasman 2007]
- 30 in vivo assay at phage mu1/6; Streptomyces [Farkasovska 2016]
- 30 °C; Streptococcus mitis [Llull 2006]
- 30 °C (assay at); Citrobacter freundii, Neisseria gonorrhoeae [Genereux 2004, Young 2019]
- 37 °C (assay at); Achromobacter lyticus, Homo sapiens, Clostridium perfringens, Bacillus thuringiensis, Rickettsia conorii, Bacillus anthracis, Caulobacter vibrioides, Paenibacillus phage phiIBB_P123 [Li 2000, Wang 2003, Tillman 2013, Yang 2013, Chen 2018, Patel 2020, Wu 2015, Dubey 2018, Oliveira 2015]
- 38 °C (assay at); Staphylococcus phage SA97 [Chang 2017]
- 42-45 °C; Bacillus cereus phage [Park 2012]
- 43 °C; Escherichia coli [Van Heijenoort 1975]
- 45 °C; Paenibacillus polymyxa [Kwahara 1997]
- 60 °C; Lederbergia lentus [Aono 1996]
- 60 °C (wild-type N-acetylmuramoyl-L-alanine amidase); Geobacillus virus E2 [Swift 2015]
- 65 °C (extracellular protein); Lysobacter sp. [Tsfasman 2007]
- 70 °C (assay at); Bacillus amyloliquefaciens [Zhang 2024]

Temperature range:
- 35-55 °C (about 50% activity at 35 and 55°C); Bacillus cereus phage [Park 2012]
- 4-65 °C (activity range, profile overview); Staphylococcus phage SA97 [Chang 2017]
- 40-80 °C (activity range, wild-type N-acetylmuramoyl-L-alanine amidase); Geobacillus virus E2 [Swift 2015]

pI:
- 6.08 (sequence calculation); Paenibacillus phage phiIBB_P123 [Oliveira 2015]
- 8.7 (sequence calculation); Clostridium perfringens [Tillman 2013]
- 9.79 (AmiB, sequence calculation); Pseudomonas aeruginosa [Scheurwater 2007]
- 9.8 (sequence calculation); Staphylococcus aureus [Kajimura 2005]

pH stability:
- 4 (half-life of staphylolytic activity: approximately 2 months (5°C)); Staphylococcus simulans [Kumar 2008]
- 5-7; Streptomyces globisporus [Kawata 1984]

Thermal stability:
- PlyGVE2CpCWB is more tolerant to heat treatment than PlyCP26F; Clostridium phage phiCP26F [Swift 2015]
- 25 °C (10 min at 25°C result in 25% loss of inactivation); Staphylococcus aureus [Singer 1972]
- 30-50 °C; Lederbergia lentus [Aono 1996]
- 35 °C (Tm, H34A mutant AmpD + Zn2+); Citrobacter freundii [Genereux 2004]
- 37 °C (PlyCP26F loses roughly 10% of its activity after 30 min at 37°C, while PlyGVE2CpCWB is fully active); Clostridium phage phiCP26F [Swift 2015]
- 37 °C (recombinant lysostaphin: stable for 72 h); Staphylococcus simulans [Kumar 2008]
- 39 °C (Tm, D164A mutant AmpD + Zn2+); Citrobacter freundii [Genereux 2004]
- 4-100 °C (the enzyme demonstrates remarkable thermostability in the presence of 30% (v/v) glycerol, and it retains its lytic activity after incubation between 4 and 100°C for 30 min); Bacillus cereus phage [Park 2012]
- 4-22 °C (PlyCP26F and PlyGVE2CpCWB are completely stable for at least 30 min); Clostridium phage phiCP26F [Swift 2015]
- 4-42 °C (recombinant chimeric endolysin PlyGVE2CpCWB is completely stable for at least 30 min); Geobacillus virus E2 [Swift 2015]
- 42 °C (PlyCP26F loses roughly 40% of its activity after 30 min at 42°C, while PlyGVE2CpCWB is fully active); Clostridium phage phiCP26F [Swift 2015]
- 46 °C (Tm, D164A mutant AmpD); Citrobacter freundii [Genereux 2004]
- 5 °C (half-life of staphylolytic activity: approximately 2 months (pH 4)); Staphylococcus simulans [Kumar 2008]
- 50 °C (purified recombinant His-tagged enzyme, 100 min, over 60% activity remaining); Bacillus anthracis [Wu 2015]
- 50 °C (recombinant chimeric endolysin PlyGVE2CpCWB, over 95% activity remaining after 30 min); Geobacillus virus E2 [Swift 2015]
- 50 °C (recombinant chimeric endolysin PlyGVE2CpCWB, over 95% activity remaining after 30 min, PlyCP26F loses over 95% activity); Clostridium phage phiCP26F [Swift 2015]
- 50 °C (stable below 50°C); Streptomyces globisporus [Kawata 1984]
- 51 °C (Tm, H34A mutant AmpD); Citrobacter freundii [Genereux 2004]
- 52 °C (Tm, H154A mutant AmpD + Zn2+); Citrobacter freundii [Genereux 2004]
- 55 °C (Tm, Y63F mutant AmpD + Zn2+); Citrobacter freundii [Genereux 2004]
- 55 °C (recombinant chimeric endolysin PlyGVE2CpCWB, 57% activity remaining after 30 min); Geobacillus virus E2 [Swift 2015]
- 55 °C (recombinant chimeric endolysin PlyGVE2CpCWB, 57% activity remaining after 30 min, PlyCP26F loses over 95% activity); Clostridium phage phiCP26F [Swift 2015]
- 56 °C (Tm, H154A mutant AmpD, K162H mutant AmpD + Zn2+); Citrobacter freundii [Genereux 2004]
- 57 °C (Tm, H154N mutant AmpD + Zn2+); Citrobacter freundii [Genereux 2004]
- 59 °C (Tm, K162Q mutant AmpD + Zn2+); Citrobacter freundii [Genereux 2004]
- 60 °C (Tm, wild-type AmpD, wild-type AmpD + Zn2+, H154N and K162Q mutant AmpD); Citrobacter freundii [Genereux 2004]
- 60 °C (purified recombinant His-tagged enzyme, 75 min, over 60% activity remaining); Bacillus anthracis [Wu 2015]
- 61 °C (Tm, Y63F mutant AmpD); Citrobacter freundii [Genereux 2004]
- 62 °C (Tm, E116A mutant AmpD + Zn2+, K162H mutant AmpD); Citrobacter freundii [Genereux 2004]
- 65 °C (recombinant chimeric endolysin PlyGVE2CpCWB, 10% activity remaining after 30 min, inactivation of PlyCP26F); Clostridium phage phiCP26F [Swift 2015]
- 66 °C (Tm, E116A mutant AmpD); Citrobacter freundii [Genereux 2004]
- 70 °C (purified recombinant His-tagged enzyme, 50 min, 50% activity remaining); Bacillus anthracis [Wu 2015]
- 95 °C (purified recombinant His-tagged enzyme, loss of about 95% activity); Bacillus anthracis [Wu 2015]

Stability:
- very instable; Escherichia phage T7 [Kleppe 1977]

References:
[Rogers 1984] Rogers, H.J.; Taylor, C.; Rayter, S.; Ward, J.B. Purification and properties of autolytic endo-beta-N-acetylglucosaminidase and the N-acetylmuramyl-L-alanine amidase from Bacillus subtilis strain 168 (1984), J. Gen. Microbiol., 130, 2395-2402.
[Vanderwinkel 1985] Vanderwinkel, E.; De Vlieghere, M. Modulation of Escherichia coli N-acetylmuramoyl-L-alanine amidase activity by phosphatidylglycerol (1985), Biochim. Biophys. Acta, 838, 54-59.
[Mollner 1984] Mollner, S.; Braun, V. Murein hydrolase (N-acetyl-muramyl-L-alanine amidase) in human serum (1984), Arch. Microbiol., 140, 171-177.
[Kawata 1984] Kawata, S.; Takemura, T.; Takase, Y.; Yokogawa, K. Purification and characterization of N-acetylmuramyl-L-alanine amidase from Streptomyces globisporus 1829 (1984), Agric. Biol. Chem., 48, 261-269.
[Parquet 1983] Parquet, C.; Flouret, B.; Leduc, M.; Hirota, Y.; van Heijenoort, J. N-Acetylmuramoyl-L-alanine amidase of Escherichia coli K12. Possible physiological functions (1983), Eur. J. Biochem., 133, 371-377.
[Valinger 1982] Valinger, Z.; Ladesic, B.; Tomasic, J. Partial purification and characterization of N-acetylmuramyl-L-alanine amidase from human and mouse serum (1982), Biochim. Biophys. Acta, 701, 63-71.
[Niwano 1980] Niwano, M.; Fujita, H. Two fractions of N-acetylmuramyl-L-alanine amidase with different functions isolated from Bacillus subtilis 168 cells (1980), Agric. Biol. Chem., 44, 2129-2133.
[Kleppe 1977] Kleppe, G.; Jensen, H.B.; Pryme, J.F. Purification and characterization of the lytic enzyme N-acetylmuramyl-L-alanine amidase of bacteriophage T7 (1977), Eur. J. Biochem., 76, 317-326.
[Lindsay 1976] Lindsay, B.; Glaser, L. Characterization of the N-acetylmuramic acid L-alanine amidase from Bacillus subtilis (1976), J. Bacteriol., 127, 803-811.
[Höltje 1976] Höltje, J.V.; Tomasz, A. Purification of the pneumococcal N-acetylmuramyl-L-alanine amidase to biochemical homogeneity (1976), J. Biol. Chem., 251, 4199-4207.
[Van Heijenoort 1975] Van Heijenoort, J.; Parquet, C.; Flouret, B.; Van Heijenoort, Y. Envelope-bound N-acetylmuramyl-L-alanine amidase of Escherichia coli K 12. Purification and properties of the enzyme (1975), Eur. J. Biochem., 58, 611-619.
[Herbold 1975] Herbold, D.R.; Glaser, L. Bacillus subtilis N-acetylmuramic acid L-alanine amidase (1975), J. Biol. Chem., 250, 1676-1682.
[Chan 1972] Chan, L.; Glaser, L. Purification of N-acetylmuramic acid-L-alanine amidase from Bacillus megaterium (1972), J. Biol. Chem., 247, 5391-5397.
[Singer 1972] Singer, H.J.; Wise, E.M.; Park, J.T. Properties and purification of N-acetylmuramyl-L-alanine amidase from Staphylococcus aureus H (1972), J. Bacteriol., 112, 932-939.
[Aono 1996] Aono, R.; Sanada, T.; Horikoshi, K. Purification and Characterization of Cell Wall-associated N-Acetylmuramyl-L-alanine Amidase from Alkaliphilic Bacillus lentus C-125. (1996), Biosci. Biotechnol. Biochem., 60, 1140-1145.
[Kwahara 1997] Kwahara, S.; Utsunomiya, C.; Ishikawa, S.; Sekiguchi, J. Purification and characterization of an autolysin of Bacillus polymyxa var. colistinus which is most active at acidic pH (1997), J. Ferment. Bioeng., 83, 419-422.
[Hoijer 1997] Hoijer, M.A.; Melief, M.J.; Calafat, J.; Roos, D.; van den Beemd, R.W.M.; van Dongen, J.J.M.; Hazenberg, M.P. Expression and intracellular localization of the human N-acetylmuramyl-L-alanine amidase, a bacertial cell wall-degrading enzyme (1997), Blood, 90, 1246-1254.
[Romero 1990] Romero, A.; Lopez, R.; Garcia, P. Characterization of the pneumococcal bacteriophage HB-3 amidase: cloning and expression in Escherichia coli (1990), J. Virol., 64, 137-142.
[Foster 1995] Foster, S.J. Molecular characterization and functional analysis fo the major autolysin of Staphylococcus aureus 8325/4 (1995), J. Bacteriol., 177, 5723-5725.
[Smith 1995] Smith, T.J.; Foster, S.J. Characterization of the involvement of two compensatory autolysins in mother cell lysis during sporulation of Bacillus subtilis 168 (1995), J. Bacteriol., 177, 3855-3862.
[Beukes 2000] Beukes, M.; Bierbaum, G.; Sahl, H.G.; Hastings, J.W. Purification and partial characterization of a murein hydrolase, Millericin B, produced by Streptococcus milleri NMSCC 061 (2000), Appl. Environ. Microbiol., 66, 23-28.
[Hoijer 1996] Hoijer, M.A.; Melief, M-J.; Keck, W.; Hazenberg, M.P. Purification and characterization of N-acetylmuramyl-L-alanine amidase from human plasma using monoclonal antibodies (1996), Biochim. Biophys. Acta, 1289, 57-64.
[Diaz 1992] Diaz, E.; Lopez, R.; Garcia, J.L. Role of the major pneumococcal autolysin in the atypical response of a clinical isolate of Streptococcus pneumoniae (1992), J. Bacteriol., 174, 5508-5515.
[Watt 1997] Watt, S.R.; Clarke, A.J. Isolation, purification, and characterization of the major autolysin from Pseudomonas aeruginosa (1997), Can. J. Microbiol., 43, 1054-1062.
[Vanderwinkel 1990] Vanderwinkel, E.; De Vlieghere, M.; De Pauw, P.; Cattalini, N.; Ledoux, V.; Gigot, D.; Ten Have, J.P. Purification and characterization of N-acetylmuramoyl-L-alanine amidase from human serum (1990), Biochim. Biophys. Acta, 1039, 331-338.
[De Pauw 1995] De Pauw, P; Neyt, C.; Vanderwinkel, E.; Wattiez, R.; Falmagne, P. Characterization of human serum N-acetylmuramyl-L-alanine amidase purified by affinity chromatography (1995), Protein Expr. Purif., 6, 371-378.
[Genereux 2004] Genereux, C.; Dehareng, D.; Devreese, B.; Van Beeumen, J.; Frere, J.M.; Joris, B. Mutational analysis of the catalytic centre of the Citrobacter freundii AmpD N-acetylmuramyl-L-alanine amidase (2004), Biochem. J., 377, 111-120.
[Li 2000] Li, S.; Norioka, S.; Sakiyama, F. Purification, characterization, and primary structure of a novel cell wall hydrolytic amidase, CwhA, from Achromobacter lyticus (2000), J. Biochem., 127, 1033-1039.
[Wang 2003] Wang, Z.M.; Li, X.; Cocklin, R.R.; Wang, M.; Fukase, K.; Inamura, S.; Kusumoto, S.; Gupta, D.; Dziarski, R. Human peptidoglycan recognition protein-L is an N-acetylmuramoyl-L-alanine amidase (2003), J. Biol. Chem., 278, 49044-49052.
[Fernandez-Tornero 2002] Fernandez-Tornero, C.; Garcia, E.; Lopez, R.; Gimenez-Gallego, G.; Romero, A. Two new crystal forms of the choline-binding domain of the major pneumococcal autolysin: insights into the dynamics of the active homodimer (2002), J. Mol. Biol., 321, 163-173.
[Heilmann 2003] Heilmann, C.; Thumm, G.; Chhatwal, G.S.; Hartleib, J.; Uekotter, A.; Peters, G. Identification and characterization of a novel autolysin (Aae) with adhesive properties from Staphylococcus epidermidis (2003), Microbiology, 149, 2769-2778.
[Mellroth 2006] Mellroth, P.; Steiner, H. PGRP-SB1: an N-acetylmuramoyl L-alanine amidase with antibacterial activity (2006), Biochem. Biophys. Res. Commun., 350, 994-999.
[Zhang 2005] Zhang, Y.; Van der Fits, L.; Voerman, J.S.; Melief, M.; Laman, J.D.; Wang, M.; Wang, H.; Wang, M.; Li, X.; Walls, C.D.; Gupta, D.; Dziarski, R. Identification of serum N-acetylmuramoyl-L-alanine amidase as liver peptidoglycan recognition protein 2 (2005), Biochim. Biophys. Acta, 1752, 34-46.
[Llull 2006] Llull, D.; Lopez, R.; Garcia, E. Skl, a novel choline-binding N-acetylmuramoyl-L-alanine amidase of Streptococcus mitis SK137 containing a CHAP domain (2006), FEBS Lett., 580, 1959-1964.
[Romero 2004] Romero, P.; Lopez, R.; Garcia, E. Characterization of LytA-like N-acetylmuramoyl-L-alanine amidases from two new Streptococcus mitis bacteriophages provides insights into the properties of the major pneumococcal autolysin (2004), J. Bacteriol., 186, 8229-8239.
[Garcia 2006] Garcia, D.L.; Dillard, J.P. AmiC functions as an N-acetylmuramyl-l-alanine amidase necessary for cell separation and can promote autolysis in Neisseria gonorrhoeae (2006), J. Bacteriol., 188, 7211-7221.
[Mellroth 2003] Mellroth, P.; Karlsson, J.; Steiner, H. A scavenger function for a Drosophila peptidoglycan recognition protein (2003), J. Biol. Chem., 278, 7059-7064.
[Kajimura 2005] Kajimura, J.; Fujiwara, T.; Yamada, S.; Suzawa, Y.; Nishida, T.; Oyamada, Y.; Hayashi, I.; Yamagishi, J.; Komatsuzawa, H.; Sugai, M. Identification and molecular characterization of an N-acetylmuramyl-L-alanine amidase Sle1 involved in cell separation of Staphylococcus aureus (2005), Mol. Microbiol., 58, 1087-1101.
[Tsfasman 2007] Tsfasman, I.M.; Sitkin, B.V.; Lysanskaya, V.Y.; Stepnaya, O.A.; Kulaev, I.S. Substrate specificity and some physicochemical properties of autolytic enzymes of the bacterium Lysobacter sp. XL 1 (2007), Biochemistry, 72, 760-765.
[Uehara 2007] Uehara, T.; Park, J.T. An anhydro-N-acetylmuramyl-L-alanine amidase with broad specificity tethered to the outer membrane of Escherichia coli (2007), J. Bacteriol., 189, 5634-5641.
[Ahn 2006] Ahn, S.; Kim, D.; Jeong, S.; Hong, G.; Kong, I. Isolation of N-acetylmuramoyl-L-alanine amidase gene (amiB) from Vibrio anguillarum and the effect of amiB gene deletion on stress responses (2006), J. Microbiol. Biotechnol., 16, 1416-1421.
[Scheurwater 2007] Scheurwater, E.M.; Pfeffer, J.M.; Clarke, A.J. Production and purification of the bacterial autolysin N-acetylmuramoyl-l-alanine amidase B from Pseudomonas aeruginosa (2007), Protein Expr. Purif., 56, 128-137.
[Pennartz 2009] Pennartz, A.; Genereux, C.; Parquet, C.; Mengin-Lecreulx, D.; Joris, B. Substrate-induced inactivation of the Escherichia coli AmiD N-acetylmuramoyl-L-alanine amidase highlights a new strategy to inhibit this class of enzyme (2009), Antimicrob. Agents Chemother., 53, 2991-2997.
[Kumar 2008] Kumar, J.K. Lysostaphin: an antistaphylococcal agent (2008), Appl. Microbiol. Biotechnol., 80, 555-561.
[Luetzner 2009] Luetzner, N.; Paetzold, B.; Zoll, S.; Stehle, T.; Kalbacher, H. Development of a novel fluorescent substrate for Autolysin E, a bacterial type II amidase (2009), Biochem. Biophys. Res. Commun., 380, 554-558.
[Bourgeois 2009] Bourgeois, I.; Camiade, E.; Biswas, R.; Courtin, P.; Gibert, L.; Goetz, F.; Chapot-Chartier, M.P.; Pons, J.L.; Pestel-Caron, M. Characterization of AtlL, a bifunctional autolysin of Staphylococcus lugdunensis with N-acetylglucosaminidase and N-acetylmuramoyl-l-alanine amidase activities (2009), FEMS Microbiol. Lett., 290, 105-113.
[Okumura 2009] Okumura, R.; Hoshino, K.; Otani, T.; Yamamoto, T. Quinolones with enhanced bactericidal activity induce autolysis in Streptococcus pneumoniae (2009), Chemotherapy, 55, 262-269.
[Bourguet 2012] Bourguet, F.A.; Souza, B.E.; Hinz, A.K.; Coleman, M.A.; Jackson, P.J. Characterization of a novel lytic protein encoded by the Bacillus cereus E33L gene ampD as a Bacillus anthracis antimicrobial protein (2012), Appl. Environ. Microbiol., 78, 3025-3027.
[Park 2012] Park, J.; Yun, J.; Lim, J.A.; Kang, D.H.; Ryu, S. Characterization of an endolysin, LysBPS13, from a Bacillus cereus bacteriophage (2012), FEMS Microbiol. Lett., 332, 76-83.
[Kerff 2010] Kerff, F.; Petrella, S.; Mercier, F.; Sauvage, E.; Herman, R.; Pennartz, A.; Zervosen, A.; Luxen, A.; Fr่re, J.; Joris, B.; Charlier, P. Specific structural features of the N-acetylmuramoyl-L-alanine amidase amid from Escherichia coli and mechanistic implications for enzymes of this family (2010), J. Mol. Biol., 397, 249-259.
[Tillman 2013] Tillman, G.; Simmons, M.; Garrish, J.; Seal, B. Expression of a Clostridium perfringens genome-encoded putative N-acetylmuramoyl-L-alanine amidase as a potential antimicrobial to control the bacterium (2013), Arch. Microbiol., 195, 675-681.
[Yang 2013] Yang, J.; Peng, Q.; Chen, Z.; Deng, C.; Shu, C.; Zhang, J.; Huang, D.; Song, F. Transcriptional regulation and characteristics of a novel N-acetylmuramoyl-L-alanine amidase gene involved in Bacillus thuringiensis mother cell lysis (2013), J. Bacteriol., 195, 2887-2897.
[Prigozhin 2013] Prigozhin, D.M.; Mavrici, D.; Huizar, J.P.; Vansell, H.J.; Alber, T. Structural and biochemical analyses of Mycobacterium tuberculosis N-acetylmuramyl-L-alanine amidase Rv3717 point to a role in peptidoglycan fragment recycling (2013), J. Biol. Chem., 288, 31549-31555.
[Chen 2018] Chen, X.; Gao, T.; Peng, Q.; Zhang, J.; Chai, Y.; Song, F. Novel cell wall hydrolase CwlC from Bacillus thuringiensis is essential for mother cell lysis (2018), Appl. Environ. Microbiol., 84, e02640-17 .
[Chang 2017] Chang, Y.; Ryu, S. Characterization of a novel cell wall binding domain-containing Staphylococcus aureus endolysin LysSA97 (2017), Appl. Microbiol. Biotechnol., 101, 147-158 .
[Patel 2020] Patel, J.G.; Narra, H.P.; Sepuru, K.M.; Sahni, A.; Golla, S.R.; Sahni, A.; Singh, A.; Schroeder, C.L.C.; Chowdhury, I.H.; Popov, V.L.; Sahni, S.K. Evolution, purification, and characterization of RC0497 a peptidoglycan amidase from the prototypical spotted fever species Rickettsia conorii (2020), Biol. Chem., 401, 249-262c .
[Young 2019] Young, B.F.; Roth, B.M.; Davies, C. 1H, 13C, and 15N resonance assignments of N-acetylmuramyl-L-alanine amidase (AmiC) N-terminal domain (NTD) from Neisseria gonorrhoeae (2019), Biomol. NMR Assign., 13, 63-66 .
[Wu 2015] Wu, X.; Grover, N.; Paskaleva, E.E.; Mundra, R.V.; Page, M.A.; Kane, R.S.; Dordick, J.S. Characterization of the activity of the spore cortex lytic enzyme CwlJ1 (2015), Biotechnol. Bioeng., 112, 1365-1375 .
[Dubey 2018] Dubey, A.; Priyadarshini, R. Amidase activity is essential for medial localization of AmiC in Caulobacter crescentus (2018), Curr. Genet., 64, 661-675 .
[Farkasovska 2016] Farkasovska, J.; Godany, A. Characterization of the N-terminal catalytic domain of Lytmu1/6, an endolysin from Streptomyces aureofaciens Phage mu1/6 (2016), Curr. Microbiol., 73, 602-610 .
[Yang 2017] Yang, P.J.; Zhan, M.Y.; Ye, C.; Yu, X.Q.; Rao, X.J. Molecular cloning and characterization of a short peptidoglycan recognition protein from silkworm Bombyx mori (2017), Insect Mol. Biol., 26, 665-676 .
[Lenz 2016] Lenz, J.D.; Stohl, E.A.; Robertson, R.M.; Hackett, K.T.; Fisher, K.; Xiong, K.; Lee, M.; Hesek, D.; Mobashery, S.; Seifert, H.S.; Davies, C.; Dillard, J.P. Amidase activity of AmiC controls cell separation and stem peptide release and is enhanced by NlpD in Neisseria gonorrhoeae (2016), J. Biol. Chem., 291, 10916-10933 .
[Oliveira 2015] Oliveira, A.; Leite, M.; Kluskens, L.D.; Santos, S.B.; Melo, L.D.; Azeredo, J. The first Paenibacillus larvae bacteriophage endolysin (PlyPl23) with high potential to control american foulbrood (2015), PLoS ONE, 10, e0132095 .
[Swift 2015] Swift, S.M.; Seal, B.S.; Garrish, J.K.; Oakley, B.B.; Hiett, K.; Yeh, H.Y.; Woolsey, R.; Schegg, K.M.; Line, J.E.; Donovan, D.M. A thermophilic phage endolysin fusion to a Clostridium perfringens-specific cell wall binding domain creates an anti-Clostridium antimicrobial with improved thermostability (2015), Viruses, 7, 3019-3034 .
[Zhang 2024] Zhang, J.; Lu, F.; Li, M. Identification and investigation of the effects of N-acetylmuramoyl-L-alanine amidase in Bacillus amyloliquefaciens for the cell lysis and heterologous protein production (2024), Int. J. Biol. Macromol., 256, 128468.